# IKBA-NF(kappa)Bp65-NF(kappa)Bp50 complex

Organism: Homo sapiens

## Subunits
Nuclear factor NF-kappa-B p105 subunit (NFKB1, UniProt P19838). NF-kappa-B is a pleiotropic transcription factor present in almost all cell types and is the endpoint of a series of signal transduction events that are initiated by a vast array of stimuli related to many biological processes such as inflammation, immunity, differentiation, cell growth, tumorigenesis and apoptosis. NF-kappa-B is a homo- or heterodimeric complex formed by the Rel-like domain-containing proteins RELA/p65, RELB, NFKB1/p105, NFKB1/p50, REL and NFKB2/p52 and the heterodimeric p65-p50 complex appears to be most abundant one. The dimers bind at kappa-B sites in the DNA of their target genes and the individual dimers have distinct preferences for different kappa-B sites that they can bind with distinguishable affinity and specificity. Different dimer combinations act as transcriptional activators or repressors, respectively. NF-kappa-B is controlled by various mechanisms of post-translational modification and subcellular compartmentalization as well as by interactions with other cofactors or corepressors. NF-kappa-B complexes are held in the cytoplasm in an inactive state complexed with members of the NF-kappa-B inhibitor (I-kappa-B) family. In a conventional activation pathway, I-kappa-B is phosphorylated by I-kappa-B kinases (IKKs) in response to different activators, subsequently degraded thus liberating the active NF-kappa-B complex which translocates to the nucleus. NF-kappa-B heterodimeric p65-p50 and RelB-p50 complexes are transcriptional activators. The NF-kappa-B p50-p50 homodimer is a transcriptional repressor, but can act as a transcriptional activator when associated with BCL3. NFKB1 appears to have dual functions such as cytoplasmic retention of attached NF-kappa-B proteins by p105 and generation of p50 by a cotranslational processing. The proteasome-mediated process ensures the production of both p50 and p105 and preserves their independent function, although processing of NFKB1/p105 also appears to occur post-translationally. p50 binds to the kappa-B consensus sequence 5'-GGRNNYYCC-3', located in the enhancer region of genes involved in immune response and acute phase reactions. In a complex with MAP3K8, NFKB1/p105 represses MAP3K8-induced MAPK signaling; active MAP3K8 is released by proteasome-dependent degradation of NFKB1/p105.
NF-kappa-B inhibitor alpha (NFKBIA, UniProt P25963)
Transcription factor p65 (RELA, UniProt Q04206). NF-kappa-B is a pleiotropic transcription factor present in almost all cell types and is the endpoint of a series of signal transduction events that are initiated by a vast array of stimuli related to many biological processes such as inflammation, immunity, differentiation, cell growth, tumorigenesis and apoptosis. NF-kappa-B is a homo- or heterodimeric complex formed by the Rel-like domain-containing proteins RELA/p65, RELB, NFKB1/p105, NFKB1/p50, REL and NFKB2/p52 and the heterodimeric p65-p50 complex appears to be most abundant one. The dimers bind at kappa-B sites in the DNA of their target genes and the individual dimers have distinct preferences for different kappa-B sites that they can bind with distinguishable affinity and specificity. Different dimer combinations act as transcriptional activators or repressors, respectively. NF-kappa-B is controlled by various mechanisms of post-translational modification and subcellular compartmentalization as well as by interactions with other cofactors or corepressors. NF-kappa-B complexes are held in the cytoplasm in an inactive state complexed with members of the NF-kappa-B inhibitor (I-kappa-B) family. In a conventional activation pathway, I-kappa-B is phosphorylated by I-kappa-B kinases (IKKs) in response to different activators, subsequently degraded thus liberating the active NF-kappa-B complex which translocates to the nucleus. NF-kappa-B heterodimeric p65-p50 and p65-c-Rel complexes are transcriptional activators. The NF-kappa-B p65-p65 complex appears to be involved in invasin-mediated activation of IL-8 expression. The inhibitory effect of I-kappa-B upon NF-kappa-B the cytoplasm is exerted primarily through the interaction with p65. p65 shows a weak DNA-binding site which could contribute directly to DNA binding in the NF-kappa-B complex. Associates with chromatin at the NF-kappa-B promoter region via association with DDX1. Essential for cytokine gene expression in T-cells (PubMed:15790681).